2 reactions in ModelSEED biochemistry, ordered through shared intermediates.

1. rxn25893 | RXN-9853.c | NADH + O2 + H+ + 1,3-Dichlorobenzene => NAD + 1,3-dichlorobenzene dihydrodiol
2. rxn25894 | RXN-9854.c | NADH + H+ + 3,5-Dichlorocatechol => NAD + 1,3-dichlorobenzene dihydrodiol

The MetaCyc pathway above is 1,3-dichlorobenzene degradation.
Classes: Chlorobenzene Degradation; Chloroaromatic Compound Degradation; Chlorinated Compound Degradation; Aromatic Compound Degradation; Degradation/Utilization/Assimilation